ModelSEED biochemistry: compounds

(12aR,17bS,18aS)-17b-Hydroxy-13,17b,18,18a-tetrahydro-11H-indolo[3',2':4,5]pyrrolo[2,1-c]quinazolino[3,2-a][1,4]benzodiazepine-5,11(12aH)-dione (cpd32034): formula C25H18N4O3, charge 0, mass 422.442; SMILES O=C1c2ccccc2-n2c(nc3ccccc3c2=O)[C@@H]2C[C@]3(O)c4ccccc4NC3N12; InChIKey HYHLSEUXMRFVND-WXRCJJMSSA-N; synonyms asperlicin E; MetaCyc CPD-17023; reaction: O2 + H+ + NADH-P-OR-NOP + (7S)-7-(1H-Indol-3-ylmethyl)-6,7-dihydroquinazolino[3,2-a][1,4]benzodiazepine-5,13-dione <=> H2O + NAD-P-OR-NOP + (12aR,17bS,18aS)-17b-Hydroxy-13,17b,18,18a-tetrahydro-11H-indolo[3',2':4,5]pyrrolo[2,1-c]quinazolino[3,2-a][1,4]benzodiazepine-5,11(12aH)-dione (rxn48078)
M1 (cpd32039): formula C25H29N4O6, charge 1, mass 481.527; SMILES COc1ccc(-c2nnc(C(=O)N3CC(Oc4ccc(C[NH+]5CC(CO)(CO)C5)cc4)C3)o2)cc1; InChIKey OTFLAJNTHVWZOG-UHFFFAOYSA-O; synonyms AZD1979 oxetane hydrolysis product; [3-(4-{[3,3-bis(hydroxymethyl)azetidin-1-yl]methyl}phenoxy)azetidin-1-yl][5-(4-methoxyphenyl)-1,3,4-oxadiazol-2-yl]methanone; [3-(hydroxymethyl)-1-{[4-({1-[5-(4-methoxyphenyl)-1,3,4-oxadiazole-2-carbonyl]azetidin-3-yl}oxy)phenyl]methyl}azetidin-3-yl]methanol; MetaCyc CPD-20319; ChEBI 139019; reaction: M1 => H2O + (3-(4-((2-oxa-6-azaspiro[3.3]heptan-6-yl)methyl)phenoxy)azetidin-1-yl)(5-(4-methoxyphenyl)-1,3,4-oxadiazol-2-yl)methanone (rxn41378)
(3beta,14alpha)-3-hydroxy-14-methyl-13-vinylpodocarp-12-ene-2,11-dione (cpd32041): formula C20H28O3, charge 0, mass 316.439; SMILES C=CC1=CC(=O)[C@@H]2C(CC[C@@H]3C(C)(C)[C@H](O)C(=O)C[C@@]23C)[C@@H]1C; InChIKey DGUIKAVSMBLZCL-VYILDUDVSA-N; MetaCyc CPD-16673
(R)-3,6,8-trimethylallantoin (cpd32042): formula C7H12N4O3, charge 0, mass 200.197; SMILES CNC(=O)N(C)[C@H]1NC(=O)N(C)C1=O; InChIKey SUPBSHBVIKDGQN-SCSAIBSYSA-N; MetaCyc CPD-18729
Ala-Ile (cpd32043): formula C9H18N2O3, charge 0, mass 202.253; SMILES CC[C@H](C)[C@H](NC(=O)[C@H](C)[NH3+])C(=O)[O-]; InChIKey ZSOICJZJSRWNHX-ACZMJKKPSA-N; synonyms L-alanyl-L-isoleucine; MetaCyc CPD-20350
spongiadioxin A (cpd32044): formula C12H4Br4O3, charge 0, mass 515.778; SMILES Oc1cc(Br)c(Br)c2c1Oc1cc(Br)cc(Br)c1O2; InChIKey SSCRQJOLSHUSSG-UHFFFAOYSA-N; MetaCyc CPD-20602
5-carboxymethylaminomethyl-2-thiouridine (cpd32045): formula C12H17N3O7S, charge 0, mass 347.342; SMILES O=C([O-])C[NH2+]Cc1cn([C@@H]2O[C@H](CO)[C@@H](O)[C@H]2O)c(=S)[nH]c1=O; InChIKey VKLFQTYNHLDMDP-PNHWDRBUSA-N; synonyms cmnm5s2U; MetaCyc CPD-19983
azinomycin B (cpd32049): formula C31H33N3O11, charge 0, mass 623.615; SMILES COc1cc(C(=O)O[C@H](C(=O)N/C(C(=O)N/C(=C\O)C(C)=O)=C2\[C@@H](OC(C)=O)[C@H](O)[C@@H]3CN23)[C@]2(C)CO2)c2cccc(C)c2c1; InChIKey QIKVYJOCQXXRSJ-PKDLRSQSSA-N; MetaCyc CPD-16517
endophenazine B (cpd32050): formula C19H17N2O3, charge -1, mass 321.355; SMILES CC(C)=CCc1cc(=O)cc2n(C)c3cccc(C(=O)[O-])c3nc1-2; InChIKey CIWWONHFDUMHHK-UHFFFAOYSA-M; MetaCyc CPD-16651
(5Z,9E,14Z)-(8R,11R,12R)-8-hydroxy-11,12-epoxyicosa-5,9,14-trienoate (cpd32052): formula C20H31O4, charge -1, mass 335.462; SMILES CCCCC/C=C\C[C@H]1O[C@@H]1/C=C/[C@H](O)C/C=C\CCCC(=O)[O-]; InChIKey SGTUOBURCVMACZ-WHKAPZRYSA-M; synonyms (5Z,8R,9E)-8-hydroxy-10-{(2R,3R)-3-[(2Z)-oct-2-en-1-yl]oxiran-2-yl}deca-5,9-dienoate; (8R)-hydroxy-(11R,12R)-epoxy-(5Z,9E,14Z)-eicosatrienoate; (8R)-hydroxy-(11R,12R)-epoxyeicosa-(5Z,9E,14Z)-trienoate; MetaCyc CPD-15856; ChEBI 75232; reaction: 12(R)-HPETE <=> (5Z,9E,14Z)-(8R,11R,12R)-8-hydroxy-11,12-epoxyicosa-5,9,14-trienoate (rxn43763)
16alpha-hydroxy,19-oxo-andro-4-stene-3,17-dione (cpd32054): formula C19H24O4, charge 0, mass 316.396; SMILES C[C@]12CC[C@H]3[C@@H](CCC4=CC(=O)CC[C@@]43C=O)[C@@H]1C[C@@H](O)C2=O; InChIKey VRUPIXBFMFLHCS-ROSLGNJOSA-N; synonyms 16alpha-hydroxy,19-oxo-androstenedione; MetaCyc CPD-15606
2,6-dideoxy-D-ribo-hexose (cpd32057): formula C6H12O4, charge 0, mass 148.158; SMILES C[C@@H](O)[C@@H](O)[C@@H](O)CC=O; InChIKey JWFRNGYBHLBCMB-NGJCXOISSA-N; synonyms 2,6-dideoxy-D-altrose; 2,6-dideoxy-beta-D-ribo-hexopyranos; aldehydo-D-digitoxose; D-digitoxose; aldehydo-L-digitoxose; MetaCyc CPD-17821, D-Digitoxose
1-methyl-dAMP (cpd32058): formula C11H15N5O6P, charge -1, mass 343.235; SMILES Cn1cnc2c(ncn2[C@H]2C[C@H](O)[C@@H](COP(=O)([O-])[O-])O2)c1=[NH2+]; InChIKey ZADFQQACHTYMIF-XLPZGREQSA-M; synonyms 1-methyldeoxyadenosine monophosphate; N1-methyl-2'deoxyadenosine 5'-monophosphate; MetaCyc CPD-20035; reaction: O2 + 2-Oxoglutarate + 1-methyl-dAMP => CO2 + Succinate + Formaldehyde + H+ + dAMP (rxn46090)
C55 dolichol (cpd32059): formula C55H92O, charge 0, mass 769.331; SMILES CC(C)=CCC/C(C)=C/CC/C(C)=C/CC/C(C)=C\CC/C(C)=C\CC/C(C)=C\CC/C(C)=C\CC/C(C)=C\CC/C(C)=C\CC/C(C)=C\CCC(C)CCO; InChIKey BNAIICFZMLQZKW-LSTWDCEHSA-N; synonyms dolichol-11; MetaCyc CPD-17845
2-methyl-5,6-epoxy-1,4-benzoquinone (cpd32060): formula C7H6O3, charge 0, mass 138.123; SMILES CC1=CC(=O)[C@H]2O[C@H]2C1=O; InChIKey QMPGHDQKVHABLV-RQJHMYQMSA-N; synonyms desoxyphyllostine; MetaCyc CPD-16732
alpha-chitobiose (cpd32062): formula C12H26N2O9, charge 2, mass 342.345; SMILES [NH3+][C@@H]1[C@@H](O)[C@H](O[C@@H]2O[C@H](CO)[C@@H](O)[C@H](O)[C@H]2[NH3+])[C@@H](CO)O[C@@H]1O; InChIKey QLTSDROPCWIKKY-APUCNYFVSA-P; synonyms beta-D-glucosaminyl-(1->4)-alpha-D-glucosamine; MetaCyc CPD-16163; reaction: H+ [inside] + PTSH-PHOSPHORYLATED [inside] + alpha-chitobiose [outside] <=> Protein-Histidines [inside] + alpha-chitobiose 6'-phosphate [inside] (rxn41321)
glutaramate (cpd32063): formula C5H8NO3, charge -1, mass 130.123; SMILES NC(=O)CCCC(=O)[O-]; InChIKey GTFMAONWNTUZEW-UHFFFAOYSA-M; MetaCyc CPD-16877; reaction: H2O + glutaramate => NH3 + Glutarate (rxn59599)
nezukol (cpd32064): formula C20H34O, charge 0, mass 290.488; SMILES C=C[C@@]1(C)CC[C@H]2[C@@](O)(CC[C@H]3C(C)(C)CCC[C@@]32C)C1; InChIKey IYDAPILQPCDHTO-HHUCQEJWSA-N; synonyms (13alpha)-pimar-15-en-8-ol; 8beta-hydroxyisopimar-15-ene; 8beta-hydroxyisopimarene; isopimar-15-en-8-ol; pimar-15-en-8-ol; MetaCyc CPD-20251; ChEBI 138166; reaction: H2O + Copalyl diphosphate => PPi + nezukol (rxn45892)
N-(R-1-carboxyethyl)-S-methyl-S-methionine (cpd32065): formula C9H17NO4S, charge 0, mass 235.298; SMILES CC([NH2+][C@@H](CC[S+](C)C)C(=O)[O-])C(=O)[O-]; InChIKey HCGHPTKRAXXOSA-MLWJPKLSSA-N; synonyms sulfonopine; MetaCyc CPD-15781; reaction: H2O + NADP + N-(R-1-carboxyethyl)-S-methyl-S-methionine <=> NADPH + Pyruvate + H+ + S-Methyl-L-methionine (rxn45067)
methylsalicyl-6-O-beta-D-xylopyranosyl-1,2-beta-D-diglucopyranoside (cpd32066): formula C25H36O17, charge 0, mass 608.549; SMILES COC(=O)c1ccccc1O[C@@H]1O[C@H](CO[C@@H]2OC[C@@H](O)[C@H](O)[C@H]2O)[C@@H](O)[C@H](O)[C@H]1O[C@@H]1O[C@H](CO)[C@@H](O)[C@H](O)[C@H]1O; InChIKey LXPWRTKQCKTQNJ-HJMUTKFXSA-N; synonyms methylsalicyl-GXG; methylsalicylate 2-O-beta-D-glucopyranosyl-(1 -> 2)-[O-beta-D-xylopyranosyl-(1 -> 6)]-O-beta-D-glucopyranoside; MetaCyc CPD-19197; reaction: UDP-glucose + methylsalicylate O-beta-D-xylopyranosyl-(1->6)-O-beta-D-glucopyranoside <=> UDP + H+ + methylsalicyl-6-O-beta-D-xylopyranosyl-1,2-beta-D-diglucopyranoside (rxn60201)
C105 dolichol phosphate (cpd32067): formula C105H171O4P, charge -2, mass 1528.477; SMILES CC(C)=CCC/C(C)=C/CC/C(C)=C/CC/C(C)=C\CC/C(C)=C\CC/C(C)=C\CC/C(C)=C\CC/C(C)=C\CC/C(C)=C\CC/C(C)=C\CC/C(C)=C\CC/C(C)=C\CC/C(C)=C\CC/C(C)=C\CC/C(C)=C\CC/C(C)=C\CC/C(C)=C\CC/C(C)=C\CC/C(C)=C\CC/C(C)=C\CCC(C)CCOP(=O)([O-])[O-]; InChIKey SOVXJRFIVXWEMN-INRZVYOCSA-L; synonyms dolichol-21 phosphate; MetaCyc CPD-17828
4-O- beta -D-glucosyl-daphnetin (cpd32068): formula C15H16O9, charge 0, mass 340.286; SMILES O=c1cc(O[C@@H]2O[C@H](CO)[C@@H](O)[C@H](O)[C@H]2O)c2cccc(O)c2o1; InChIKey ZVNAIDGAINTZFZ-VWKSAYTASA-N; MetaCyc CPD-14431; reaction: UDP-glucose + Daphnetin => UDP + H+ + 4-O- beta -D-glucosyl-daphnetin (rxn43797)
a peptidoglycan dimer with pentapeptide stem (meso-diaminopimelate containing) (cpd32070): formula C59H93N10O34, charge -3; SMILES CC(=O)N[C@H]1[C@H](O[C@H]2[C@H](O[C@H](C)C(=O)N[C@@H](C)C(=O)N[C@H](CCC(=O)N[C@@H](CCC[C@@H]([NH3+])C(=O)[O-])C(=O)N[C@H](C)C(=O)N[C@H](C)C(=O)[O-])C(=O)[O-])[C@@H](NC(C)=O)C(O)O[C@@H]2CO)O[C@H](CO)[C@@H](O[C@@H]2O[C@H](CO)[C@@H](O[C@@H]3O[C@H](CO)[C@@H](O)[C@H](O)[C@H]3NC(C)=O)[C@H](O[C@H](C)C(=O)[O-])[C@H]2NC(C)=O)[C@@H]1O; InChIKey OKSGPJHBUGAVNS-SSDDGOQESA-K; synonyms peptidoglycan dimer with a single pentapeptide stem (meso-diaminopimelate containing); MetaCyc CPD-18259; reaction: H2O + two linked disacharide pentapeptide murein units (uncrosslinked, middle of chain) <=> L-Ala-D-Glu-meso-A2pm-D-Ala-D-Ala + a peptidoglycan dimer with pentapeptide stem (meso-diaminopimelate containing) (rxn42427)
quercetin 3-O-(3'-O-p-coumaroyl)-glucoside (cpd32072): formula C30H25O14, charge -1, mass 610.527; SMILES O=C(/C=C/c1ccc(O)cc1)O[C@@H]1[C@@H](O)[C@H](Oc2c(-c3ccc(O)c(O)c3)oc3cc([O-])cc(O)c3c2=O)O[C@H](CO)[C@H]1O; InChIKey KKRGPGRSBFMOKP-IFPBDMCXSA-M; synonyms quercetin 3-O-(3'-O-4-coumaroyl)-glucoside; MetaCyc CPD-14989; reaction: 4-Coumaroyl-CoA + glucosyl 3-quercetin => CoA + quercetin 3-O-(3'-O-p-coumaroyl)-glucoside (rxn46288)
(R)-2-hydroxy-hexadecanoyl-CoA (cpd32073): formula C37H62N7O18P3S, charge -4, mass 1017.914; SMILES CCCCCCCCCCCCCC[C@@H](O)C(=O)SCCNC(=O)CCNC(=O)[C@H](O)C(C)(C)COP(=O)([O-])OP(=O)([O-])OC[C@H]1O[C@@H](n2cnc3c(N)ncnc32)[C@H](O)[C@@H]1OP(=O)([O-])[O-]; InChIKey KCYAHSOGWAZYJF-UEMWZVKSSA-J; synonyms (2R)-hydroxyhexadecanoyl-CoA; (R)-2-hydroxy-palmitoyl-CoA; (R)-2-hydroxyhexadecanoyl-coenzyme A(4-); (R)-2-hydroxypalmitoyl-CoA(4-); (R)-2-hydroxypalmitoyl-coenzyme A(4-); MetaCyc CPD-14718; ChEBI 138654; reaction: Formyl-CoA + Pentadecanal => (R)-2-hydroxy-hexadecanoyl-CoA (rxn53846)
benzenecarbothioc acid (cpd32074): formula C7H5OS, charge -1, mass 138.184; SMILES O=C([S-])c1ccccc1; InChIKey UIJGNTRUPZPVNG-UHFFFAOYSA-M; synonyms benzoyl thiol; monothiolbenzoic acid; thiobenzoate; thiobenzoic acid; thiolbenzoic acid; MetaCyc CPD-14746; reaction: S-Adenosyl-L-methionine + benzenecarbothioc acid => S-Adenosyl-homocysteine + (S)-methyl thiobenzoate (rxn45754)
(8E,10E)-dodeca-8,10-dienol (cpd32075): formula C12H22O, charge 0, mass 182.305; SMILES C/C=C/C=C/CCCCCCCO; InChIKey CSWBSLXBXRFNST-MQQKCMAXSA-N; MetaCyc CPD-17798; reaction: 2 NADPH + 3 H+ + (8E,10E)-dodeca-8,10-dienoate <=> H2O + 2 NADP + (8E,10E)-dodeca-8,10-dienol (rxn44845)
2-propenenitrile, 3-chloro- (cpd32076): formula C3H2ClN, charge 0, mass 87.508; SMILES N#C/C=C/Cl; InChIKey DKFAYHWIVQDPCC-OWOJBTEDSA-N; synonyms 3-chloroacrylonitrile; MetaCyc CPD-16153
(2S,3R,4E)-2-amino-4-dodecene-1,3-diol (cpd32079): formula C12H26NO2, charge 1, mass 216.343; SMILES CCCCCCC/C=C/[C@@H](O)[C@@H]([NH3+])CO; InChIKey NCNKWPUJUUMFNR-VDTGWRSZSA-O; MetaCyc CPD-19684
N-methyl-1-propanamine (cpd32080): formula C4H12N, charge 1, mass 74.145; SMILES CCC[NH2+]C; InChIKey GVWISOJSERXQBM-UHFFFAOYSA-O; synonyms N-methylpropylamine; MetaCyc CPD-19538
3-deoxy-beta-D-manno-2-octulosonate (cpd32081): formula C8H13O8, charge -1, mass 237.186; SMILES O=C([O-])[C@]1(O)C[C@@H](O)[C@@H](O)[C@@H]([C@H](O)CO)O1; InChIKey NNLZBVFSCVTSLA-FBXMPTEYSA-M; synonyms 3-deoxy-beta-D-manno-oct-2-ulosonate; 3-deoxy-beta-D-manno-octulosonate; beta-2-keto-3-deoxyoctulosonic acid pyranose; beta-Kdo; MetaCyc CPD-21261
meleagrin (cpd32082): formula C23H23N5O4, charge 0, mass 433.466; SMILES C=CC(C)(C)C12CC(=O)C(=O)N3/C(=C/c4c[nH]cn4)C(=O)NC31N(OC)c1ccccc12; InChIKey JNTXZCAYFJHPJL-LICLKQGHSA-N; synonyms meleagrine; MetaCyc CPD-17391; reaction: S-Adenosyl-L-methionine + glandicoline B <=> S-Adenosyl-homocysteine + H+ + meleagrin (rxn47693)
alpha-D-glucopyranosyl-(1->3)-D-fructose 6-phosphate (cpd32084): formula C12H21O14P, charge -2, mass 420.263; SMILES O=P([O-])([O-])OC[C@H]1O[C@H](O[C@H]2[C@H](O)[C@H](O)CO[C@]2(O)CO)[C@H](O)[C@@H](O)[C@@H]1O; InChIKey AASZVRNECXIAGT-GWRCVIBKSA-L; synonyms turanose 6'-phosphate; MetaCyc CPD-15349
4'-R-hydroxy-alpha-ionylideneacetate (cpd32085): formula C15H21O3, charge -1, mass 249.329; SMILES CC1=C[C@H](O)CC(C)(C)[C@H]1/C=C/C(C)=C\C(=O)[O-]; InChIKey IGUWZNQUMTWGPH-YVBRKTJCSA-M; synonyms 4'-R-hydroxy-alpha-ionylideneacetic acid; MetaCyc CPD-20091